Pathway figure: Biosynthetic Gene Cluster for the Cladoniamides, Bis-Indoles with a Rearranged Scaffold
Paper: Biosynthetic Gene Cluster for the Cladoniamides, Bis-Indoles with a Rearranged Scaffold. Katherine S. Ryan. PLoS One. 2011;6(8):e23694. PMC3158105, F1

Caption: (A) Chemical structures described in the text. (B) Overall biosynthetic pathways to rebeccamycin, staurosporine, and cladoniamide A. R1 = H, R2 = Cl, R3 = O in rebeccamycin pathway; R1,R2 = H, R3 = 2H in the staurosporine pathway; R1 = Cl, R2 = H, R3 = O in the cladoniamide A pathway.
